Biotransformation rule bt0379: vic-Dihalogenated cyclohexane derivative -> Cyclohexene derivative (EAWAG-BBD)

Aerobic Likelihood: Unlikely
EAWAG-BBD Reaction(s):
- beta-1,2,3,4,5,6-Hexachlorocyclohexane (Cl[C@H]1[C@H](Cl)[C@@H](Cl)[C@H](Cl)[C@@H](Cl)[C@@H]1Cl) + 2H+ + 2e- => delta-3,4,5,6-Tetrachlorocyclohexene (Cl[C@@H]1C=C[C@@H](Cl)[C@H](Cl)[C@H]1Cl) + 2H+ + 2Cl-; catalysed by no enzyme named; reference: Middeldorp, P. J. M., Jaspers, M., Zehnder, A. J. B., & Schraa, G. (1996). Environmental Science and Technology, 30, 2345-2349.
- delta-3,4,5,6-Tetrachlorocyclohexene (Cl[C@@H]1C=C[C@@H](Cl)[C@H](Cl)[C@H]1Cl) + 2H+ + 2e- + 2H+ + 2e- => Benzene (c1ccccc1) + 2H+ + 2Cl- + 2H+ + 2Cl-; catalysed by no enzyme named; via [5,6-Dichloro-1,3-cyclohexadiene]; reference: Middeldorp, P. J. M., Jaspers, M., Zehnder, A. J. B., & Schraa, G. (1996). Environmental Science and Technology, 30, 2345-2349.
Comments:
This rule handles the reductive elimination of two halogens to form a double bond on halogenated derivatives of cyclohexane, cyclohexene and cyclohexadiene.